EC 1.13.11.1: catechol 1,2-dioxygenase (BRENDA) (part 3 of 7)

Metals and ions:
- Ba2+ (1 mmol/l, 30°C, 15 min, 106% remaining activity); Sphingobium xenophagum [Gou 2009]
- Ca2+ (1 mmol/l, 30°C, 15 min, 168% remaining activity); Sphingobium xenophagum [Gou 2009]
- Cd2+ (activates by 127% at 3 mM); Stenotrophomonas maltophilia [Guzik 2013b]
- Co2+ (1 mmol/l, 30°C, 15 min, 52.7% remaining activity); Sphingobium xenophagum [Gou 2009]
- Co2+ (activates by 62% at 3 mM); Stenotrophomonas maltophilia [Guzik 2013b]
- Cu2+ (1 mmol/l, 30°C, 15 min, completely inactivated); Sphingobium xenophagum [Gou 2009]
- Cu2+ (activates by 5% at 3 mM); Stenotrophomonas maltophilia [Guzik 2013b]
- Fe (each subunit contained one iron); Candida albicans [Tsai 2007]
- Fe2+ (1 mmol/l, 30°C, 15 min, completely inactivated); Sphingobium xenophagum [Gou 2009]
- Fe2+ (144% activity at 0.5 mM); Acinetobacter sp. Y64 [Lin 2015]
- Fe2+ (activates by 42.4% at 3 mM); Stenotrophomonas maltophilia [Guzik 2013b]
- Fe3+ (1 mM, stimulates the immobilized enzyme by 100% , the free enzyme by 56%); Mycolicibacterium fortuitum [Silva 2013]
- Fe3+ (1 mmol/l, 30°C, 15 min, ferric-dependent enzyme, 140% remaining activity); Sphingobium xenophagum [Gou 2009]
- Fe3+ (164% activity at 0.5 mM); Acinetobacter sp. Y64 [Lin 2015]
- Fe3+ (Fe(III)-dependent); Acinetobacter radioresistens [Caglio 2009]
- Fe3+ (Fe3+-dependent enzyme); Acinetobacter radioresistens [Micalella 2011]
- Fe3+ (bound at the active site); Acinetobacter radioresistens [Caglio 2013]
- Fe3+ (contains Fe3+); Rhodococcus opacus [Matera 2010]
- Fe3+ (the catalytic nonheme iron Fe(III) is bound to the side chains of Tyr134); Rhodococcus opacus [Ferraroni 2004]
- Hg2+ (1 mM, stimulates the free and immobilized enzyme by 60%); Mycolicibacterium fortuitum [Silva 2013]
- Hg2+ (1 mmol/l, 30°C, 15 min, 76.2% remaining activity); Sphingobium xenophagum [Gou 2009]
- Iron; Pseudomonas putida, Acinetobacter calcoaceticus [Pascal 1986, Ngai 1990]
- Iron (0.60-0.65 iron per subunit); Rhodococcus rhodochrous [Strachan 1998]
- Iron (0.83 mol per mol of protein); Cupriavidus necator [Sauret-Ignazi 1996]
- Iron (0.96 mol per mol of protein); Acinetobacter radioresistens [Briganti 1997]
- Iron (1 gatom per mol enzyme protein); Pseudomonas putida, Rhizobium leguminosarum [Nakai 1980, Chen 1990]
- Iron (1 gatom per mol enzyme protein based on a molecular weight of 63000); Pseudomonas putida [Nakai 1979]
- Iron (1 mol per mol of subunit on the basis of the molecular mass of 33000 Da for each subunit); Arthrobacter sp. [Murakami 1998]
- Iron (1.1 gatom per mol enzyme protein based on a molecular weight of 65000 Da); Pseudomonas putida [Nakai 1988]
- Iron (1.2 gatom per mol enzyme protein based on a molecular weight of 38000 and 36000 for CD I and CD II respecetively); Frateuria sp. [Aoki 1984b]
- Iron (1.3 gatom per mol enzyme protein); Rhodococcus erythropolis [Aoki 1984a]
- Iron (2 atoms per molecule of enzyme protein); Pseudomonas fluorescens [Hayaishi 1963, Hayaishi 1957]
- Iron (2 gatom per mol enzyme protein); Acinetobacter calcoaceticus, Pseudomonas putida, Rhizobium leguminosarum [Patel 1976, Kojima 1967, Chen 1985]
- Iron (contains iron); Acinetobacter radioresistens [Di Nardo 2009]
- Iron (isoenzyme A: 0.96 mol per mol enzyme, isoenzyme B: 0.89 mol per mol enzyme); Acinetobacter radioresistens [Briganti 2000]
- Iron (non-heme iron of the enzyme); Pseudomonas putida [Sanakis 2003]
- K+ (1 mmol/l, 30°C, 15 min, 1317% remaining activity); Sphingobium xenophagum [Gou 2009]
- K+ (5 mM, about 10% increase in activity); Burkholderia cepacia [Ngoc Thi 2020]
- K+ (included in assay medium); Pseudomonas putida [Cao 2008]
- Mg2+ (1 mM, activates the immobilized enzyme by 38%, no activation of the free enzyme); Mycolicibacterium fortuitum [Silva 2013]
- Mg2+ (1 mmol/l, 30°C, 15 min, 190.7% remaining activity); Sphingobium xenophagum [Gou 2009]
- Mn2+ (1 mM, stimulates the free and immobilized enzyme by 50%); Mycolicibacterium fortuitum [Silva 2013]
- Mn2+ (1 mmol/l, 30°C, 15 min, 89.7% remaining activity); Sphingobium xenophagum [Gou 2009]
- Mn2+ (Mn2+ enhances the activity of the enzyme); Rhodococcus ruber [Wang 2017]
- Ni2+ (1 mmol/l, 30°C, 15 min, 74.6% remaining activity); Sphingobium xenophagum [Gou 2009]
- Pb2+ (1 mmol/l, 30°C, 15 min, 281% remaining activity); Sphingobium xenophagum [Gou 2009]
- Zn2+ (1 mmol/l, 30°C, 15 min, 2% remaining activity); Sphingobium xenophagum [Gou 2009]
- Zn2+ (activates by 45% at 3 mM); Stenotrophomonas maltophilia [Guzik 2013b]

Activators (+):
- enzyme induction by 4-chlorobenzenesulfonic acid; Pseudomonas aeruginosa [Blasco 2008]
- inducible enzyme, strain QYY synthesize C12O only when it grow on culture in the presence of catechol; Sphingobium xenophagum [Gou 2009]
- the enzyme activity is significantly increased by 50.8-52.7 U/Ll of surfactant, e.g. of Tween 80 and sodium dodecyl benzene sulfonate at 50 mg/l; Citrobacter sp. [Li 2012]
- the enzyme is induced by growth on indole-3-acetic acid; Pseudomonas putida [Leveau 2005]
- Fe2+ (CD I and CD II respectively); Frateuria sp. [Aoki 1984b]
- Fe2+ (plus 1 mM glutathione, ascorbic acid or L-cysteine); Brevibacterium fuscum [Nakagawa 1963]
- Fe3+ (CD I and CD II respectively); Frateuria sp. [Aoki 1984b]
- sodium dodecyl benzene sulfonate; Citrobacter sp. [Li 2012]
- Tween 80; Citrobacter sp. [Li 2012]

Inhibitors (-):
- not inhibited by Hg2+; Acinetobacter sp. Y64 [Lin 2015]
- 1,10-phenanthroline (progressive inactivation, loss of all activation after 90 min, reactivation with Fe3+); Rhizobium leguminosarum [Chen 1985]
- 1,2-naphthoquinone; Cutaneotrichosporon cutaneum [Itoh 1981]
- 2,2'-dipyridyl (complete inhibition at 2 mM, 99.9% at 1 mM); Stenotrophomonas maltophilia [Guzik 2013a]
- 2,4-Dichlorophenol (26.0% inhibition at 0.1 mM, 29.8% at 0.3 mM); Stenotrophomonas maltophilia [Guzik 2013a]
- 2-chlorophenol (31.1% inhibition at 0.1 mM, 17% at 0.3 mM); Stenotrophomonas maltophilia [Guzik 2013a]
- 2-mercaptoethanol; Aspergillus niger, Acinetobacter calcoaceticus [Ninnekar 1981, Patel 1976]
- 2-methylphenol (24.7% inhibition at 0.1 mM); Stenotrophomonas maltophilia [Guzik 2013a]
- 3,4,5,6-tetrachlorocatechol (competitive inhibitor); Rhodococcus opacus [Matera 2010]
- 3,4,5-trichlorocatechol (competitive inhibitor); Cupriavidus necator [Sauret-Ignazi 1996]
- 3,5-dichlorocatechol (competitive inhibitor); Rhodococcus opacus [Matera 2010]
- 3-Isopropylcatechol; Acinetobacter calcoaceticus [Patel 1976]
- 3-methylcatechol; Acinetobacter calcoaceticus, Cutaneotrichosporon cutaneum [Patel 1976, Itoh 1981]
- 3-methylcatechol (at concentration at 20 microM and above); Cupriavidus necator [Sauret-Ignazi 1996]
- 3-methylphenol (20.4% inhibition at 0.1 mM, 32% at 0.3 mM); Stenotrophomonas maltophilia [Guzik 2013a]
- 3-methylthiocatechol (competitive inhibitor); Pseudomonas putida [Pascal 1986]
- 4,5-dichlorocatechol (competitive inhibitor); Cupriavidus necator, Rhodococcus opacus [Sauret-Ignazi 1996, Matera 2010]
- 4-Chlorophenol (11% inhibition at 0.1 mM, 13% at 0.3 mM); Stenotrophomonas maltophilia [Guzik 2013a]
- 4-methylcatechol; Acinetobacter calcoaceticus, Cutaneotrichosporon cutaneum [Patel 1976, Itoh 1981]
- 4-Methylphenol (8% inhibition at 0.1 mM, 27.5% at 0.3 mM); Stenotrophomonas maltophilia [Guzik 2013a]
- 4-nitrocatechol; Acinetobacter calcoaceticus, Cutaneotrichosporon cutaneum [Patel 1976, Itoh 1981]
- Ag+; Acinetobacter calcoaceticus, Rhodococcus erythropolis, Arthrobacter sp., Ralstonia sp., Acinetobacter radioresistens [Patel 1976, Aoki 1984a, Murakami 1998, Wang 2001, Briganti 2000]
- Ag+ (0.5 mM, complete inhibition); Pseudomonas aeruginosa [Wang 2006]
- Ag+ (CD I only); Frateuria sp. [Aoki 1984b]
- Ag+ (inhibition can almost completely be reversed by addition of glutathione); Pseudomonas fluorescens [Hayaishi 1963, Hayaishi 1957]
- AgNO3 (0.001 mM, 93% loss of activity); Candida albicans [Tsai 2007]
- AgNO3 (0.1 mM, 10 min, complete inhibition); Geobacillus sp. [Giedraityte 2009]
- AgNO3 (0.1 mM, enzyme from aniline-grown cells loses 88% of its activity, enzyme from L-malate-grown cells loses 67% of its activity); Rhodococcus sp. [Matsumura 2004]
- Al3+ (0.01 M, 100%); Rhizobium leguminosarum [Chen 1985]
- Al3+ (inhibits 16.5% at 3 mM); Stenotrophomonas maltophilia [Guzik 2013b]
- alpha,alpha'-dipyridyl (94% inhibition, 1 mM); Cutaneotrichosporon cutaneum [Itoh 1981]
- alpha-chloro-3,4-dihydroxyacetophenone; Acinetobacter calcoaceticus [Patel 1976]
- ascorbate; Cutaneotrichosporon cutaneum [Itoh 1981]
- Ca2+ (1.3 mM, 30 min, 39% loss of activity); Stutzerimonas stutzeri [Rodriguez-Salazar 2020]
- Ca2+ (5 mM, about 25% loss of activity); Burkholderia cepacia [Ngoc Thi 2020]
- Ca2+ (58% residual activity at 0.5 mM); Acinetobacter sp. Y64 [Lin 2015]
- catechol (substrate inhibition at over 0.08 mM substrate concentration); Stenotrophomonas maltophilia [Guzik 2013a]
- Co2+ (1.3 mM, 30 min, 24% loss of activity); Stutzerimonas stutzeri [Rodriguez-Salazar 2020]
- Cu2+; Pseudomonas fluorescens, Acinetobacter calcoaceticus, Cutaneotrichosporon cutaneum, Arthrobacter sp., Ralstonia sp. [Hayaishi 1963, Hayaishi 1957, Patel 1976, Itoh 1981, Murakami 1998, Wang 2001]
- Cu2+ (0.5 mM, 81% inhibition); Pseudomonas aeruginosa [Wang 2006]
- Cu2+ (1 mM, inhibits the immobilized enzyme by 60%, the free enzyme by 40%); Mycolicibacterium fortuitum [Silva 2013]
- Cu2+ (1.3 mM, 30 min, 42% loss of activity); Stutzerimonas stutzeri [Rodriguez-Salazar 2020]
- Cu2+ (pyrocatechase I: in absence of 2-mercaptoethanol, pyrocatechase II: with 2-mercaptoethanol, 20 hours incubation time); Pseudomonas sp. [Dorn 1978]
- CuCl2 (0.1 mM, 41% inhibition); Candida albicans [Tsai 2007]
- CuSO4 (0.1 mM, 10 min, complete inhibition); Geobacillus sp. [Giedraityte 2009]
- dichlorocatechol; Candida tropicalis [Krug 1986]
- DTT; Aspergillus niger [Ninnekar 1981]
- EDTA (1 mM, 10 min, 20% inhibition); Geobacillus sp. [Giedraityte 2009]
- EDTA (1.3 mM, 30 min, 29% loss of activity); Stutzerimonas stutzeri [Rodriguez-Salazar 2020]
- EDTA (50% residual activity at 0.5 mM); Acinetobacter sp. Y64 [Lin 2015]
- EDTA (99.1 inhibition at 3 mM, 93.7% at 1 mM); Stenotrophomonas maltophilia [Guzik 2013a]
- Fe2+; Rhodococcus erythropolis [Aoki 1984a]
- Fe2+ (1.3 mM, 30 min, 20% loss of activity); Stutzerimonas stutzeri [Rodriguez-Salazar 2020]
- Fe2+ (weak inactivation); Arthrobacter sp. [Murakami 1998]
- Fe3+; Rhodococcus erythropolis [Aoki 1984a]
- Fe3+ (1.3 mM, 30 min, 96% loss of activity); Stutzerimonas stutzeri [Rodriguez-Salazar 2020]
- Fe3+ (inhibits 42% at 3 mM); Stenotrophomonas maltophilia [Guzik 2013b]
- FeCl3 (0.1 mM, 14% inhibition); Candida albicans [Tsai 2007]
- FeSO4 (0.1 mM, 10 min, 12% inhibition); Geobacillus sp. [Giedraityte 2009]
- gallic acid; Candida tropicalis [Krug 1986]
- glutathione; Aspergillus niger [Ninnekar 1981]
- H2O2 (0.1 mM, 10 min, 98% inhibition); Geobacillus sp. [Giedraityte 2009]
- Hg2+; Pseudomonas sp., Cutaneotrichosporon cutaneum, Rhodococcus erythropolis, Arthrobacter sp. [Dorn 1978, Itoh 1981, Aoki 1984a, Murakami 1998]
- Hg2+ (1.3 mM, 30 min, complete loss of activity); Stutzerimonas stutzeri [Rodriguez-Salazar 2020]
- Hg2+ (CD I only); Frateuria sp. [Aoki 1984b]
- Hg2+ (inhibition can almost completely reserved by addition of glutathione); Pseudomonas fluorescens [Hayaishi 1963, Hayaishi 1957]
- HgCl2 (0.1 mM, 64% inhibition); Candida albicans [Tsai 2007]
- HgCl2 (1 mM, 52% inhibition); Rhodococcus rhodochrous [Cha 2006]
- HgCl2 (enzyme from aniline-grown cells completely loses activity, enzyme from L-malate-grown cells loses 98% of its activity); Rhodococcus sp. [Matsumura 2004]
- Hydroxyquinol; Cutaneotrichosporon cutaneum [Itoh 1981]
- iodoacetamide; Acinetobacter radioresistens [Briganti 2000]
- iodoacetic acid; Rhodococcus erythropolis [Aoki 1984a]
- iodoacetic acid (CD I only); Frateuria sp. [Aoki 1984b]
- K+; Rhodococcus ruber [Wang 2017]
- K+ (1 mM, inhibits the free enzyme by 38%, no inhibition of the immobilized enzyme by K+); Mycolicibacterium fortuitum [Silva 2013]
- K+ (1.3 mM, 30 min, 28% loss of activity); Stutzerimonas stutzeri [Rodriguez-Salazar 2020]
- KCN; Rhizobium leguminosarum [Chen 1985]
- KCN (53% inhibition, 1 mM); Cutaneotrichosporon cutaneum [Itoh 1981]
- L-cysteine; Aspergillus niger [Ninnekar 1981]
- mercaptoethanol (0.1 mM, 10 min, 98% inhibition); Geobacillus sp. [Giedraityte 2009]
- Mg2+; Rhodococcus ruber [Wang 2017]
- Mg2+ (1 mM, inhibits the free enzyme by 9%, no inhibition of the immobilized enzyme by Mg2+); Mycolicibacterium fortuitum [Silva 2013]
- Mg2+ (1.3 mM, 30 min, 40% loss of activity); Stutzerimonas stutzeri [Rodriguez-Salazar 2020]
- Mg2+ (5 mM, about 20% loss of activity); Burkholderia cepacia [Ngoc Thi 2020]
- Mn2+ (0.5 mM, 64% inhibition); Pseudomonas aeruginosa [Wang 2006]
- Mn2+ (1.3 mM, 30 min, 51% loss of activity); Stutzerimonas stutzeri [Rodriguez-Salazar 2020]
- Mn2+ (5 mM, about 60% loss of activity); Burkholderia cepacia [Ngoc Thi 2020]
- Mn2+ (inhibits 27% at 3 mM); Stenotrophomonas maltophilia [Guzik 2013b]
- NaCl (increasing NaCl concentration gradually reduce activity. In 0.7 M NaCl quaternary structur changes to a dimeric arrangement and causes a 51% decrease in specific activity on catechol substrate); Stutzerimonas stutzeri [Rodriguez-Salazar 2020]
- NH4+; Rhodococcus ruber [Wang 2017]
- NH4+ (10 mM, inhibits the immobilized enzyme by 40%, the free enzyme by 50%); Mycolicibacterium fortuitum [Silva 2013]
- Ni2+ (0.01 M, 85%); Rhizobium leguminosarum [Chen 1985]
- Ni2+ (1.3 mM, 30 min, 28% loss of activity); Stutzerimonas stutzeri [Rodriguez-Salazar 2020]
- Ni2+ (complete inhibition at 3 mM); Stenotrophomonas maltophilia [Guzik 2013b]
- o-benzoquinone; Pseudomonas fluorescens [Hayaishi 1957]
- o-phenanthroline; Cutaneotrichosporon cutaneum, Rhodococcus erythropolis, Acinetobacter radioresistens [Itoh 1981, Aoki 1984a, Briganti 2000]
- o-phenanthroline (0.05 mM, 10 min, 3% inhibition); Geobacillus sp. [Giedraityte 2009]
- o-phenanthroline (CD I and CD II respectively); Frateuria sp. [Aoki 1984b]
- p-benzoquinone; Cutaneotrichosporon cutaneum [Itoh 1981]
- p-chloromercuribenzoate; Cutaneotrichosporon cutaneum, Rhodococcus erythropolis, Ralstonia sp. [Itoh 1981, Aoki 1984a, Wang 2001]
- p-chloromercuribenzoate (64% inactivation, 5 mM, 30 min, 24°C); Pseudomonas putida [Nakai 1988]
- p-chloromercuribenzoate (CD I only); Frateuria sp. [Aoki 1984b]
- p-chloromercuribenzoate (inhibition can almost completely be reversed by addition of glutathione); Pseudomonas fluorescens [Hayaishi 1963, Hayaishi 1957]
- p-chloromercuribenzoate (pyrocatechase I: in absence of 2-mercaptoethanol, pyrocatechase II: with 2-mercaptoethanol, 20 hours incubation time); Pseudomonas sp. [Dorn 1978]
- p-hydroxymercuribenzoate; Acinetobacter calcoaceticus [Patel 1976]
- PbSO4 (0.1 mM, 75% loss of activity); Candida albicans [Tsai 2007]
- PCMB (0.1 mM, 16% inhibition); Rhodococcus rhodochrous [Cha 2006]
- PCMB (0.5 mM, complete inhibition); Pseudomonas aeruginosa [Wang 2006]
- PCMB (1.0 mM, enzyme from aniline-grown cells loses 20% of its activity, enzyme from L-malate-grown cells loses 10% of its activity); Rhodococcus sp. [Matsumura 2004]
- Phenanthroline (complete inhibition at 3 mM, 99% at 1 mM); Stenotrophomonas maltophilia [Guzik 2013a]
- phenol; Acinetobacter calcoaceticus [Patel 1976]
- pyrogallol; Cutaneotrichosporon cutaneum [Itoh 1981]
- SDS (5 mM, complete loss of activity); Burkholderia cepacia [Ngoc Thi 2020]
- Sodium dithionite (1 mM, 36% loss of activity); Rhodococcus rhodochrous [Cha 2006]
- streptomycin sulfate (5%, 10 min, 80% inhibition); Geobacillus sp. [Giedraityte 2009]
- tetrachlorocatechol (markedly inhibitory at concentration above 4 microM); Cupriavidus necator [Sauret-Ignazi 1996]
- Tiron; Ralstonia sp., Acinetobacter radioresistens [Wang 2001, Briganti 2000]
- Tiron (0.5 mM, 20% loss of activity); Rhodococcus rhodochrous [Cha 2006]
- Tiron (48% inactivation, 5 mM, 30 min, 24°C); Pseudomonas putida [Nakai 1988]
- Tiron (56% inhibition, 1 mM); Cutaneotrichosporon cutaneum [Itoh 1981]
- Triton X100 (5 mM, about 90% loss of activity); Burkholderia cepacia [Ngoc Thi 2020]
- Tween 20 (5 mM, about 50% loss of activity); Burkholderia cepacia [Ngoc Thi 2020]
- Vanillin; Candida tropicalis [Krug 1986]
- Zn2+ (1.3 mM, 30 min, 92% loss of activity); Stutzerimonas stutzeri [Rodriguez-Salazar 2020]
- Zn2+ (5 mM, complete loss of activity); Burkholderia cepacia [Ngoc Thi 2020]

Ki:
- 0.00002 mM for 4,5-dichlorocatechol (in 50 mM Tris/HCl, pH 7.2, 25°C); Rhodococcus opacus [Matera 2010]
- 0.00009 mM for 3,5-dichlorocatechol (in 50 mM Tris/HCl, pH 7.2, 25°C); Rhodococcus opacus [Matera 2010]
- 0.0006 mM for 3-methylthiocatechol; Pseudomonas putida [Pascal 1986]
- 0.036 mM for 3,4,5,6-tetrachlorocatechol (in 50 mM Tris/HCl, pH 7.2, 25°C); Rhodococcus opacus [Matera 2010]

IC50:
- 0.5 mM for EDTA (at pH 7.0 and 30°C); Acinetobacter sp. Y64 [Lin 2015]

KM:
- Michaelis-Menten kinetics, overview; Stenotrophomonas maltophilia [Guzik 2013a]
- 0.0001 mM for 4-Chlorocatechol (mutant enzyme L69A, in 100 mM Tris-HCl pH 8.5, temperature not specified in the publication); Acinetobacter radioresistens [Micalella 2011]
- 0.000101 mM for 4-Chlorocatechol (mutant L69A); Acinetobacter radioresistens [Caglio 2009]
- 0.00025 mM for catechol; Cupriavidus necator [Sauret-Ignazi 1996]
- 0.0005 mM for 3-methylthiocatechol; Pseudomonas putida [Pascal 1986]
- 0.0005 mM for 4-Chlorocatechol; Cupriavidus necator [Sauret-Ignazi 1996]
- 0.0005 mM for catechol; Pseudomonas fluorescens [Hayaishi 1963]
- 0.0005 mM for tetrachlorocatechol; Cupriavidus necator [Sauret-Ignazi 1996]
- 0.0007 mM for 3-chlorocatechol (in 50 mM Tris/HCl, pH 7.2, 25°C); Rhodococcus opacus [Matera 2010]
- 0.0007 mM for 4-Fluorocatechol; Cupriavidus necator [Sauret-Ignazi 1996]
- 0.0008 mM for catechol (pH not specified in the publication, 25°C); Pseudomonas reinekei [Camara 2007]
- 0.001 mM for 3-methylcatechol (pH not specified in the publication, 25°C); Pseudomonas reinekei [Camara 2007]
- 0.001 mM for 4-Chlorocatechol (pH not specified in the publication, 25°C); Pseudomonas reinekei [Camara 2007]
- 0.001 mM for catechol (IsoB); Acinetobacter radioresistens [Briganti 2000]
- 0.0011 mM for catechol; Rhodococcus rhodochrous [Strachan 1998]
- 0.0012 mM for 4-methylcatechol; Rhodococcus rhodochrous [Strachan 1998]
- 0.0015 mM for 4-Chlorocatechol (in 50 mM Tris/HCl, pH 7.2, 25°C); Rhodococcus opacus [Matera 2010]
- 0.0015 mM for catechol (immobilized enzyme); Nocardia sp. [Smith 1990]
- 0.0017 mM for 3-methylcatechol; Rhodococcus rhodochrous [Strachan 1998]
- 0.0017 mM for 4-methylcatechol (pH not specified in the publication, 25°C); Pseudomonas reinekei [Camara 2007]
- 0.00185 mM for catechol (at pH 7.2 and 45°C); Rhodococcus opacus [Subbotina 2016]
- 0.0019 mM for catechol (isoenzymes 1 and 3); Pseudomonas putida [Nakai 1980]
- 0.00198 mM for 4-Chlorocatechol (wild type enzyme, in 100 mM Tris-HCl pH 8.5, temperature not specified in the publication); Acinetobacter radioresistens [Micalella 2011]
- 0.00198 mM for 4-Chlorocatechol (wild-type enzyme); Acinetobacter radioresistens [Caglio 2009]
- 0.002 mM for 3-chlorocatechol; Cupriavidus necator [Sauret-Ignazi 1996]
- 0.002 mM for catechol; Pseudomonas putida [Nakai 1988]
- 0.002 mM for catechol (free protein); Acinetobacter radioresistens [Di Nardo 2009]
- 0.002 mM for catechol (isoenzyme 2); Pseudomonas putida [Nakai 1980]
- 0.00204 mM for catechol (wild type enzyme, in 100 mM Tris-HCl pH 8.5, temperature not specified in the publication); Acinetobacter radioresistens [Micalella 2011]
- 0.00204 mM for catechol (wild-type enzyme); Acinetobacter radioresistens [Caglio 2009]
- 0.0022 mM for catechol; Rhizobium leguminosarum [Chen 1985]
- 0.00225 mM for 3-methylcatechol (wild type enzyme, in 100 mM Tris-HCl pH 8.5, temperature not specified in the publication); Acinetobacter radioresistens [Micalella 2011]
- 0.00225 mM for 3-methylcatechol (wild-type enzyme); Acinetobacter radioresistens [Caglio 2009]
- 0.00235 mM for catechol (mutant A72N); Acinetobacter radioresistens [Caglio 2009]
- 0.00242 mM for 4-Chlorocatechol (mutant L69G/A72G); Acinetobacter radioresistens [Caglio 2009]
- 0.0028 mM for catechol (IsoA); Acinetobacter radioresistens [Briganti 2000]
- 0.00284 mM for 4-methylcatechol (mutant L69G/A72G); Acinetobacter radioresistens [Caglio 2009]
- 0.003 mM for catechol (in 50 mM Tris/HCl, pH 7.2, 25°C); Rhodococcus opacus [Matera 2010]
- 0.0032 mM for 3-methylcatechol; Pseudomonas aeruginosa [Wang 2006]
- 0.0032 mM for catechol; Acinetobacter radioresistens [Briganti 1997]
- 0.0035 mM for 4-methylcatechol (at pH 7.2 and 45°C); Rhodococcus opacus [Subbotina 2016]
- 0.0037 mM for 3-methylcatechol; Ralstonia sp. [Wang 2001]
- 0.004 mM for 4-methylcatechol (in 50 mM Tris/HCl, pH 7.2, 25°C); Rhodococcus opacus [Matera 2010]
- 0.00424 mM for catechol; Corynebacterium glutamicum [Shen 2004]
- 0.0044 mM for 3-ethylcatechol; Pseudomonas putida [Pascal 1986]
- 0.0045 mM for pyrogallol (in 50 mM Tris/HCl, pH 7.2, 25°C); Rhodococcus opacus [Matera 2010]
- 0.0048 mM for 3-methylcatechol (at pH 7.2 and 45°C); Rhodococcus opacus [Subbotina 2016]
- 0.0053 mM for catechol; Pseudomonas putida [Pascal 1986]
- 0.0056 mM for 3-methylcatechol (pH not specified in the publication, 25°C); Pseudomonas reinekei [Camara 2007]
- 0.00576 mM for catechol (mutant L69A); Acinetobacter radioresistens [Caglio 2009]
- 0.00576 mM for catechol (mutant enzyme L69A, in 100 mM Tris-HCl pH 8.5, temperature not specified in the publication); Acinetobacter radioresistens [Micalella 2011]
- 0.0059 mM for catechol; Pseudomonas aeruginosa [Wang 2006]
- 0.00595 mM for 3-methylcatechol (mutant L69A); Acinetobacter radioresistens [Caglio 2009]
- 0.00595 mM for 3-methylcatechol (mutant enzyme L69A, in 100 mM Tris-HCl pH 8.5, temperature not specified in the publication); Acinetobacter radioresistens [Micalella 2011]
- 0.0061 mM for 4-Chlorocatechol (mutant enzyme A72G, in 100 mM Tris-HCl pH 8.5, temperature not specified in the publication); Acinetobacter radioresistens [Micalella 2011]
- 0.00613 mM for 4-Chlorocatechol (mutant A72G); Acinetobacter radioresistens [Caglio 2009]
- 0.0065 mM for 3-methylcatechol (in 50 mM Tris/HCl, pH 7.2, 25°C); Rhodococcus opacus [Matera 2010]
- 0.00654 mM for 4-Chlorocatechol (mutant A72S); Acinetobacter radioresistens [Caglio 2009]
- 0.0068 mM for 4-methylcatechol; Cutaneotrichosporon cutaneum [Itoh 1981]
- 0.0075 mM for catechol (free enzyme); Nocardia sp. [Smith 1990]
- 0.0075 mM for catechol (pH not specified in the publication, 25°C); Pseudomonas reinekei [Camara 2007]
- 0.009 mM for 3-methylcatechol; Cupriavidus necator [Sauret-Ignazi 1996]
- 0.009 mM for catechol; Cutaneotrichosporon cutaneum [Itoh 1981]
- 0.0092 mM for catechol (at pH 7.5 and 30°C); Candida tropicalis [Long 2016]
- 0.0093 mM for 1,2,3-benzenetriol (at pH 7.2 and 45°C); Rhodococcus opacus [Subbotina 2016]
- 0.0093 mM for catechol (25°C); Candida albicans [Tsai 2007]
- 0.0093 mM for catechol (mutant A72G); Acinetobacter radioresistens [Caglio 2009]
- 0.0093 mM for catechol (mutant enzyme A72G, in 100 mM Tris-HCl pH 8.5, temperature not specified in the publication); Acinetobacter radioresistens [Micalella 2011]
- 0.0099 mM for 4-methylcatechol (pH not specified in the publication, 25°C); Pseudomonas reinekei [Camara 2007]
- 0.01 mM for 4-methylcatechol (mutant A72G); Acinetobacter radioresistens [Caglio 2009]
- 0.01 mM for 4-methylcatechol (mutant enzyme A72G, in 100 mM Tris-HCl pH 8.5, temperature not specified in the publication); Acinetobacter radioresistens [Micalella 2011]
- 0.01 mM for catechol (mutant A72S); Acinetobacter radioresistens [Caglio 2009]
- 0.0128 mM for 4-methylcatechol (mutant L69A); Acinetobacter radioresistens [Caglio 2009]
- 0.0128 mM for 4-methylcatechol (mutant enzyme L69A, in 100 mM Tris-HCl pH 8.5, temperature not specified in the publication); Acinetobacter radioresistens [Micalella 2011]
- 0.0128 mM for catechol (pH 8.0, 40°C); Stenotrophomonas maltophilia [Guzik 2013a]
- 0.013 mM for 4-methylcatechol; Pseudomonas aeruginosa [Wang 2006]
- 0.013 mM for catechol; Ralstonia sp. [Wang 2001]
- 0.0132 mM for catechol (pH 8.5, temperature not specified in the publication); Stutzerimonas stutzeri [Rodriguez-Salazar 2020]
- 0.014 mM for 4-methylcatechol; Ralstonia sp. [Wang 2001]
- 0.0166 mM for catechol (immobilized protein); Acinetobacter radioresistens [Di Nardo 2009]
- 0.01753 mM for catechol (at pH 7.0 and 30°C); Acinetobacter sp. Y64 [Lin 2015]
- 0.018 mM for 4-methylcatechol; Cupriavidus necator [Sauret-Ignazi 1996]
- 0.02 mM for 4,5-difluorocatechol; Pseudomonas putida [Ridder 1998]
- 0.02 mM for 4-Fluorocatechol; Pseudomonas putida [Ridder 1998]
- 0.02 mM for catechol; Rhizobium leguminosarum [Chen 1990]
- 0.0215 mM for 4-methylcatechol (25°C); Candida albicans [Tsai 2007]
- 0.029 mM for catechol; Geobacillus sp. [Giedraityte 2009]
- 0.03997 mM for catechol (pH 8.0, 35°C); Cupriavidus campinensis [Han 2020]
- 0.0428 mM for catechol (mutant L69G/A72G); Acinetobacter radioresistens [Caglio 2009]
- 0.0501 mM for 4-Chlorocatechol (mutant A72N); Acinetobacter radioresistens [Caglio 2009]
- 0.052 mM for catechol; Aspergillus niger [Ninnekar 1981]
- 0.05285 mM for catechol; Sphingobium xenophagum [Gou 2009]

References:
[Hayaishi 1963] Hayaishi, O. Direct oxygenation by O2. Oxygenases (1963), The Enzymes, 2nd Ed (Boyer, P. D. , Lardy, H. , Myrbäck, K. , eds. ), 8, 353-371.
[Hayaishi 1957] Hayaishi, O.; Katagiri, M.; Rothberg, S. Studies on oxygenases: pyrocatechase (1957), J. Biol. Chem., 229, 905-920.
[Ninnekar 1981] Ninnekar, H.Z.; Vaidyanathan, C.S. Catechol 1,2-dioxygenase from Aspergillus niger (1981), J. Indian Inst. Sci., 63C, 131-136.
[Patel 1976] Patel, R.N.; Hou, C.T.; Felix, A.; Lillard, M.O. Catechol 1,2-dioxygenase from Acinetobacter calcoaceticus: purification and properties (1976), J. Bacteriol., 127, 536-544.
[Dorn 1978] Dorn, E.; Knackmuss, H.J. Chemical structure and biodegradability of halogenated aromatic compounds. Two catechol 1,2-dioxygenases from a 3-chlorobenzoate-grown pseudomonad (1978), Biochem. J., 174, 73-84.
[Nakai 1979] Nakai, C.; Kagamiyama, H.; Saeki, Y.; Nozaki, M. Nonidentical subunits of pyrocatechase from Pseudomonas arvilla C-1 (1979), Arch. Biochem. Biophys., 195, 12-22.
[Kojima 1967] Kojima, Y.; Fujisawa, H.; Nakazawa, T.; Kanetsuna, F.; Taniuchi H.; Nozaki, M.; Hayaishi, O. Studies on pyrocatechase. I. Purification and spectral properties (1967), J. Biol. Chem., 242, 3270-3278.
[Itoh 1981] Itoh, M. Characteristics of a new catechol 1,2-oxygenase from Trichosporon cutaneum WY 2-2 (1981), Agric. Biol. Chem., 45, 2787-2796.
[Aoki 1984a] Aoki, K.; Konohana, T.; Shinke, R.; Nishira, H. Purification and characterization of catechol 1,2-dioxygenase from aniline-assimilating Rhodococcus erythropolis AN-13 (1984), Agric. Biol. Chem., 48, 2087-2095.
[Aoki 1984b] Aoki, K.; Konohana, T.; Shinke, R.; Nishira, H. Two catechol 1,2-dioxygenases from aniline-assimilating bacterium, Frateuria species ANA-18 (1984), Agric. Biol. Chem., 48, 2097-2104.
[Chen 1985] Chen, Y.P.; Glenn, A.R.; Dilworth, M.J. Aromatic metabolism in Rhizobium trifolii: catechol 1,2-dioxygenase (1985), Arch. Microbiol., 141, 225-228.
[Pascal 1986] Pascal, R.A.; Huang, D.S. Reactions of 3-ethylcatechol and 3-(methylthio)catechol with catechol dioxygenases (1986), Arch. Biochem. Biophys., 248, 130-137.
[Krug 1986] Krug, M.; Straube, G. Degradation of phenolic compounds by the yeast Candida tropicalis HP 15. II. Some properties of the first two enzymes of the degradation pathway (1986), J. Basic Microbiol., 26, 271-281.
[Nakai 1988] Nakai, C.; Nakazawa, T.; Nozaki, M. Purification and properties of catechol 1,2-dioxygenase (pyrocatechase) from Pseudomonas putida mt-2 in comparison with that from Pseudomonas arvilla C-1 (1988), Arch. Biochem. Biophys., 267, 701-713.
[Nakai 1980] Nakai, C.; Horiike, K.; Kuramitsu, S.; Kagamiyama, H.; Nozaki, M. Three isoenzymes of catechol 1,2-dioxygenase (pyrocatechase) alphaalpha, alphabeta, and betabeta from Pseudomonas arvilla C-1 (1980), J. Biol. Chem., 265, 660-665.
[Chen 1990] Chen, Y.P.; Lovell, C.R. Purification and properties of catechol 1,2-dioxygenase from Rhizobium leguminosarum biovar viceae USDA 2370 (1990), Appl. Environ. Microbiol., 56, 1971-1973.
[Smith 1990] Smith, M.R.; Ratledge, C.; Crook, S. Properties of cyanogen bromide-activated, agarose-immobilized catechol 1,2-dioxygenase from freeze-dried extracts of Nocardia sp. NCIB 10503 (1990), Enzyme Microb. Technol., 12, 945-949.
[Ngai 1990] Ngai, K.L.; Neidle, E.L.; Ornston, L.N. Catechol and chlorocatechol 1,2-dioxygenases (1990), Methods Enzymol., 188, 122-126.
[Nakagawa 1963] Nakagawa, H.; Inoue, H.; Takeda, Y. Characteristics of catechol oxygenase from Brevibacterium fuscum (1963), J. Biochem., 54, 65-74.
[Sauret-Ignazi 1996] Sauret-Ignazi, G.; Gagnon, J.; Beguin, C.; Barrelle, M.; Markowicz, J.; Pelmont, J.; Toussaint, A. Characterization of a chromosomally encoded catechol 1,2-dioxygenase (E.C. 1.13.11.1) from Alcaligenes eutrophus CH34 (1996), Arch. Microbiol., 166, 42-50.
[Briganti 1997] Briganti, F.; Pessione, E.; Giunta, C.; Scozzafava, A. Purification, biochemical properties and substrate specificity of a catechol 1,2-dioxygenase from a phenol degrading Acinetobacter radioresistens (1997), FEBS Lett., 416, 61-64.
[Ridder 1998] Ridder, L.; Briganti, F.; Boersma, M.G.; Boeren, S.; Vis, E.H.; Scozzafava, A.; Veeger, C.; Rietjens, I.M.C.M. Quantitative structure/activity relationship for the rate of conversion of C4-substituted catechols by catechol-1,2-dioxygenase from Pseudomonas putida (arvilla) C1 (1998), Eur. J. Biochem., 257, 92-100.
[Strachan 1998] Strachan, P.D.; Freer, A.A.; Fewson, C.A. Purification and characterization of catechol 1,2-dioxygenase from Rhodococcus rhodochrous NCIMB 13259 and cloning and sequencing of its catA gene (1998), Biochem. J., 333, 741-747.
[Murakami 1998] Murakami, S.; Wang, C.L.; Naito, A.; Shinke, R.; Aoki, K. Purification and characterization of four catechol 1,2-dioxygenase isoenzymes from the benzamide-assimilating bacterium Arthrobacter species BA-5-17 (1998), Microbiol. Res., 153, 163-171.
[Wang 2001] Wang, C.L.; Takenaka, S.; Murakami, S.; Aoki, K. Production of catechol from benzoate by the wild strain Ralstonia species Ba-0323 and characterization of its catechol 1,2-dioxygenase (2001), Biosci. Biotechnol. Biochem., 65, 1957-1964.
[Briganti 2000] Briganti, F.; Pessione, E.; Giunta, C.; Mazzoli, R.; Scozzafava, A. Purification and catalytic properties of two catechol 1,2-dioxygenase isozymes from benzoate-grown cells of Acinetobacter radioresistens (2000), J. Protein Chem., 19, 709-716.
[Shen 2004] Shen, X.H.; Liu, Z.P.; Liu, S.J. Functional identification of the gene locus (ncg1231) and characterization of catechol 1,2-dioxygenase in Corynebacterium glutamicum (2004), Biotechnol. Lett., 26, 575-580.
[Ferraroni 2004] Ferraroni, M.; Solyanikova, I.P.; Kolomytseva, M.P.; Scozzafava, A.; Golovleva, L.; Briganti, F. Crystal Structure of 4-chlorocatechol 1,2-dioxygenase from the chlorophenol-utilizing Gram-positive Rhodococcus opacus 1CP (2004), J. Biol. Chem., 279, 27646-27655.
[Matsumura 2004] Matsumura, E.; Ooi, S.; Murakami, S.; Takenaka, S.; Aoki, K. Constitutive synthesis, purification, and characterization of catechol 1,2-dioxygenase from the aniline-assimilating bacterium Rhodococcus sp. AN-22 (2004), J. Biosci. Bioeng., 98, 71-76.
[Tsai 2007] Tsai, S.C.; Li, Y.K. Purification and characterization of a catechol 1,2-dioxygenase from a phenol degrading Candida albicans TL3 (2007), Arch. Microbiol., 187, 199-206.
[Cha 2006] Cha, C. Catechol 1,2-dioxygenase from Rhodococcus rhodochrous N75 capable of metabolizing alkyl-substituted catechols (2006), J. Microbiol. Biotechnol., 16, 778-785.
[Wang 2006] Wang, C.; You, S.; Wang, S. Purification and characterization of a novel catechol 1,2-dioxygenase from Pseudomonas aeruginosa with benzoic acid as a carbon source (2006), Proc. Biochem., 41, 1594-1601.
[Leveau 2005] Leveau, J.H.; Lindow, S.E. Utilization of the plant hormone indole-3-acetic acid for growth by Pseudomonas putida strain 1290 (2005), Appl. Environ. Microbiol., 71, 2365-2371.
[Sanakis 2003] Sanakis, Y.; Mamma, D.; Christakopoulos, P.; Stamatis, H. Catechol 1,2-dioxygenase from Pseudomonas putida in organic media - an electron paramagnetic resonance study (2003), Int. J. Biol. Macromol., 33, 101-106.
[Camara 2007] Camara, B.; Bielecki, P.; Kaminski, F.; dos Santos, V.M.; Plumeier, I.; Nikodem, P.; Pieper, D.H. A gene cluster involved in degradation of substituted salicylates via ortho cleavage in Pseudomonas sp. strain MT1 encodes enzymes specifically adapted for transformation of 4-methylcatechol and 3-methylmuconate (2007), J. Bacteriol., 189, 1664-1674.
[Cao 2008] Cao, B.; Geng, A.; Loh, K.C. Induction of ortho- and meta-cleavage pathways in Pseudomonas in biodegradation of high benzoate concentration: MS identification of catabolic enzymes (2008), Appl. Microbiol. Biotechnol., 81, 99-107.
[Blasco 2008] Blasco, R.; Ramos, J.L.; Wittich, R.M. Pseudomonas aeruginosa strain RW41 mineralizes 4-chlorobenzenesulfonate, the major polar by-product from DDT manufacturing (2008), Environ. Microbiol., 10, 1591-1600.
[Giedraityte 2009] Giedraityte, G.; Kalediene, L. Catechol 1,2-dioxygenase from alpha-naphthol degrading thermophilic Geobacillus sp. strain: Purification and properties (2009), Cent. Eur. J. Biol., 4, 68-73.
[Caglio 2009] Caglio, R.; Valetti, F.; Caposio, P.; Gribaudo, G.; Pessione, E.; Giunta, C. Fine-tuning of catalytic properties of catechol 1,2-dioxygenase by active site tailoring (2009), ChemBioChem, 10, 1015-1024.
[Di Nardo 2009] Di Nardo, G.; Roggero, C.; Campolongo, S.; Valetti, F.; Trotta, F.; Gilardi, G. Catalytic properties of catechol 1,2-dioxygenase from Acinetobacter radioresistens S13 immobilized on nanosponges (2009), Dalton Trans., 33, 6507-6512.
[Gou 2009] Gou, M.; Qu, Y.; Zhou, J.; Li, A.; Salah Uddin, M. Characterization of catechol 1,2-dioxygenase from cell extracts of Sphingomonas xenophaga QYY (2009), Sci. China, Ser. B, Chem. Life Sci. Earth Sci., 52, 615-620.
[Micalella 2011] Micalella, C.; Martignon, S.; Bruno, S.; Pioselli, B.; Caglio, R.; Valetti, F.; Pessione, E.; Giunta, C.; Rizzi, M. X-ray crystallography, mass spectrometry and single crystal microspectrophotometry: A multidisciplinary characterization of catechol 1,2 dioxygenase (2011), Biochim. Biophys. Acta, 1814, 817-823.
[Matera 2010] Matera, I.; Ferraroni, M.; Kolomytseva, M.; Golovleva, L.; Scozzafava, A.; Briganti, F. Catechol 1,2-dioxygenase from the Gram-positive Rhodococcus opacus 1CP: Quantitative structure/activity relationship and the crystal structures of native enzyme and catechols adducts (2010), J. Struct. Biol., 170, 548-564.
[Guzik 2013a] Guzik, U.; Hupert-Kocurek, K.; Sitnik, M.; Wojcieszynska, D. High activity catechol 1,2-dioxygenase from Stenotrophomonas maltophilia strain KB2 as a useful tool in cis,cis-muconic acid production (2013), Antonie van Leeuwenhoek, 103, 1297-1307.
[Caglio 2013] Caglio, R.; Pessione, E.; Valetti, F.; Giunta, C.; Ghibaudi, E. An EPR, thermostability and pH-dependence study of wild-type and mutant forms of catechol 1,2-dioxygenase from Acinetobacter radioresistens S13 (2013), Biometals, 26, 75-84.
[Li 2012] Li, F.; Zhu, L. Effect of surfactant-induced cell surface modifications on electron transport system and catechol 1,2-dioxygenase activities and phenanthrene biodegradation by Citrobacter sp. SA01 (2012), Biores. Technol., 123, 42-48.
[Silva 2013] Silva, A.S.; Jacques, R.J.; Andreazza, R.; Bento, F.M.; Roesch, L.F.; Camargo, F.A. Properties of catechol 1,2-dioxygenase in the cell free extract and immobilized extract of Mycobacterium fortuitum (2013), Braz. J. Microbiol., 44, 291-297.
[Guzik 2013b] Guzik, U.; Hupert-Kocurek, K.; Sa?ek, K.; Wojcieszynska, D. Influence of metal ions on bioremediation activity of protocatechuate 3,4-dioxygenase from Stenotrophomonas maltophilia KB2 (2013), World J. Microbiol. Biotechnol., 29, 267-273.
[Wang 2017] Wang, Z.; Sun, Y.; Shi, Y.; Song, W.; Zhang, C. Cloning, expression and characterization of a mesophilic catechol 1,2-dioxygenase from Rhodococcus ruber OA1 (2017), Biotechnology, 16, 10-18 .
[Subbotina 2016] Subbotina, N.; Kolomytseva, M.; Baskunov, B.; Golovlev, L. Catechol 1,2-dioxygenase induced in Rhodococcus opacus strain 1CP cultured in the presence of 3-hydroxybenzoate (2016), Microbiology (Russian Federation), 85, 638-641 .
[Long 2016] Long, Y.; Yang, S.; Xie, Z.; Cheng, L. Cloning, expression, and characterization of catechol 1,2-dioxygenase from a phenol-degrading Candida tropicalis JH8 strain (2016), Prep. Biochem. Biotechnol., 46, 673-678 .
[Lin 2015] Lin, J.; Milase, R.N. Purification and characterization of catechol 1,2-dioxygenase from Acinetobacter sp. Y64 strain and Escherichia coli transformants (2015), Protein J., 34, 421-433 .
[Rodriguez-Salazar 2020] Rodriguez-Salazar, J.; Almeida-Juarez, A.G.; Ornelas-Ocampo, K.; Millan-Lopez, S.; Raga-Carbajal, E.; Rodriguez-Mejia, J.L.; Muriel-Millan, L.F.; Godoy-Lozano, E.E.; Rivera-Gomez, N.; Rudino-Pinera, E.; Pardo-Lopez, L. Characterization of a novel functional trimeric catechol 1,2-dioxygenase from a Pseudomonas stutzeri isolated from the gulf of Mexico (2020), Front. Microbiol., 11, 1100 .
[Ngoc Thi 2020] Ngoc Thi, T.V.; Hoang Sinh, D.D.; Ha Thanh, L.T.; Huy, N.D.; Tue, N.H.; Shintani, M.; Kimbara, K.; Loc, N.H. Cloning, expression and characterization of catechol 1,2-dioxygenase from Burkholderia cepacia (2020), J. Gen. Appl. Microbiol., 66, 188-194 .
[Han 2020] Han, L.; Chen, S.; Zhou, J. Expression and cloning of catA encoding a catechol 1,2-dioxygenase from the 2,4-D-degrading strain Cupriavidus campinensis BJ71 (2020), Prep. Biochem. Biotechnol., 50, 486-493 .